EC 1.14.15.18: calcidiol 1-monooxygenase (BRENDA) (part 1 of 3)
Synonyms: 1-hydroxylase-25-hydroxyvitamin D3, 1-OHase, 1alpha,25-dihydroxyvitamin D hydroxylase, 1alpha-hydroxylase, 1alpha-OHase, 1alphaOHase, 25 hydroxy-vitamin D3-1alpha hydroxylase, 25(OH)VD3 1alpha-hydroxylase, 25-hydroxy D3-1alpha-hydroxylase, 25-hydroxycholecalciferol 1-hydroxylase, 25-hydroxycholecalciferol 1-monooxygenase, 25-hydroxycholecalciferol 1alpha-hydroxylase, 25-hydroxycholecalciferol-1-hydroxylase, 25-hydroxyvitamin D 1alpha-hydroxylase, 25-hydroxyvitamin D-1 alpha-hydroxylase, 25-hydroxyvitamin D-1-alpha-hydroxylase, 25-hydroxyvitamin D-1alpha-hydroxylase, 25-hydroxyvitamin D3 1alpha-hydroxylase, 25-hydroxyvitamin D3-1alpha-hydroxylase, 25-hydroxyvitamin-D3-1alpha-hydroxylase, CYB27B1, CYP1alpha, CYP27A, CYP27B1, cytochrome P450 25-hydroxyvitamin D3-1alpha-hydroxylase, extra-renal 25-hydroxyvitamin D-1alpha-hydroxylase, extra-renal 25-hydroxyvitamin D3 1alpha-hydroxylase, hydroxylase, 25-hydroxcholecalciferol 1-, More, oxygenase, 25-hydroxycholecalciferol 1-mono-, P450 cytochrome 25-hydroxyvitamin D3 1alpha-hydroxylase, VD3 25-hydroxylase, VDH, vitamin D 1alpha-hydroxylase, vitamin D hydroxylase, vitamin D3 25- and 1alpha-hydroxylase, vitamin D3 25-hydroxylase, vitamin D3 hydroxylase, [25(OH)D3]-1alpha-hydroxylase
KEGG pathways: Steroid biosynthesis
MetaCyc pathways: vitamin D3 biosynthesis
BRENDA pathways: vitamin D3 metabolism

Yoon, P.S.; DeLuca, H.F. Purification and properties of vitamin D hydroxylases (1980), Methods Enzymol., 67, 430-440.
Organisms: Gallus gallus
Reaction and mechanism: calcidiol + 2 reduced adrenodoxin + 2 H+ + O2 = calcitriol + 2 oxidized adrenodoxin + H2O (ferredoxin, ferredoxin reductase and cytochrome P-450)
Natural substrates and products: 25-hydroxycholecalciferol + NADPH + O2 -> calcitriol + NADP+ + H2O
Substrates and products: calcidiol + NADPH + O2 -> calcitriol + NADP+ + H2O (highly specific for calcidiol, calcidiol is identical with 25-hydroxycholecalciferol; product: calcitriol is identical with 1,25-dihydroxycholecalciferol)
Cofactors: NADPH
Metals and ions: Mg2+ (required)
Activators (+): malate
Specific activity: 6.758 µmol/min/mg (purified ferredoxin, reduction of cytochrome c); 11.38 µmol/min/mg (reconstituted system of cytochrome P-450, cytochrome b5, adrenocortical ferredoxin reductase, and renal ferredoxin)
Localisation: mitochondrion
Source tissue: kidney
Molecular weight: 11900 Da (ferredoxin component, SDS-PAGE)
Purification: purification of ferredoxin component

Gray, R.W.; Omdahl, J.L.; Ghazarian, J.G.; DeLuca, H.F. 25-Hydroxycholecalciferol-1-hydroxylase. Subcellular location and properties (1972), J. Biol. Chem., 247, 7528-7532.
Organisms: Gallus gallus
Natural substrates and products: 25-hydroxycholecalciferol + NADPH + O2 -> calcitriol + NADP+ + H2O (central role in calcium regulation)
Substrates and products: calcidiol + NADPH + O2 -> calcitriol + NADP+ + H2O (highly specific for calcidiol, calcidiol is identical with 25-hydroxycholecalciferol; product: calcitriol is identical with 1,25-dihydroxycholecalciferol); not: cholecalciferol, dihydrotachysterol
Cofactors: NADPH
Metals and ions: Mg2+ (required)
Activators (+): malate (supports 1alpha-hydroxylation as electron donor); succinate (supports 1alpha-hydroxylation as electron donor)
Inhibitors (-): 1,25-Dihydroxycholecalciferol (calcitriol); 25-hydroxydihydrotachysterol3; antimycin A; CO (50% O2/50% CO2 incubation atmosphere); cyanide; dinitrophenol; diphenyl-p-phenylenediamine; Metyrapone; oligomycin; p-chloromercuribenzoate; phosphate; sucrose (hypertonic); Tris-chloride buffer
KM: 0.0022 mM for 25-hydroxycholecalciferol
Specific activity: 0.00125 µmol/min/mg
Localisation: mitochondrion
Source tissue: kidney
pH optimum: 7.4
pH range: 7.1-7.7 (about 50% of activity maximum at pH 7.1 and pH 7.7)

Botham, K.M.; Tanaka, Y.; DeLuca, H.F. 25-Hydroxyvitamin D3-1-hydroxylase. Inhibition in vitro by rat and pig tissues (1974), Biochemistry, 13, 4961-4966.
Organisms: Gallus gallus
Substrates and products: calcidiol + NADPH + O2 -> calcitriol + NADP+ + H2O (highly specific for calcidiol, calcidiol is identical with 25-hydroxycholecalciferol; product: calcitriol is identical with 1,25-dihydroxycholecalciferol)
Cofactors: NADPH
Inhibitors (-): Natural inhibitors (from rat and pig tissues)

Ghazarian, J.G.; Kream, B.; Botham, K.M.; Nickells, M.W.; DeLuca, H.F. Rat plasma 25-hydroxyvitamin D3 binding protein: an inhibitor of the 25-hydroxyvitamin D3-1alpha-hydroxylase (1978), Arch. Biochem. Biophys., 189, 212-220.
Organisms: Gallus gallus
Substrates and products: calcidiol + NADPH + O2 -> calcitriol + NADP+ + H2O (highly specific for calcidiol, calcidiol is identical with 25-hydroxycholecalciferol; product: calcitriol is identical with 1,25-dihydroxycholecalciferol)
Cofactors: NADPH
Inhibitors (-): Natural inhibitors (rat plasma 25-hydroxyvitamin D3 binding protein)

Henry, H.L.; Norman, A.W. Studies on calciferol metabolism. Regulation of 25-hydroxyvitamin D3-1-hydroxylase in isolated renal mitochondria (1976), Arch. Biochem. Biophys., 172, 582-589.
Organisms: Gallus gallus
Substrates and products: calcidiol + NADPH + O2 -> calcitriol + NADP+ + H2O (highly specific for calcidiol, calcidiol is identical with 25-hydroxycholecalciferol; product: calcitriol is identical with 1,25-dihydroxycholecalciferol)
Cofactors: NADPH
Activators (+): malate (supports 1alpha-hydroxylation as electron donor)
Inhibitors (-): Ca2+; ethylene glycol-bis(beta-aminoethyl ether)-N,N,N',N'-tetraacetic acid; phosphate
Specific activity: 0.0000031 µmol/min/mg; 0.0000048 µmol/min/mg (with malate as electron source)
Localisation: mitochondrion
Source tissue: kidney

Botham, K.M.; Ghazarian, J.G.; Kream, B.E.; DeLuca, H.F. Isolation of an inhibitor of 25-hydroxyvitamin D3-1-hydroxylase from rat serum (1976), Biochemistry, 15, 2130-2135.
Organisms: Gallus gallus
Substrates and products: calcidiol + NADPH + O2 -> calcitriol + NADP+ + H2O (highly specific for calcidiol, calcidiol is identical with 25-hydroxycholecalciferol; product: calcitriol is identical with 1,25-dihydroxycholecalciferol)
Cofactors: NADPH
Inhibitors (-): Natural inhibitors (from rat serum)
Localisation: mitochondrion
Source tissue: kidney

Paulson, S.K.; DeLuca, H.F. Subcellular location and properties of rat renal 25-hydroxyvitamin D3-1 alpha-hydroxylase (1985), J. Biol. Chem., 260, 11488-11492.
Organisms: Rattus norvegicus
Substrates and products: calcidiol + NADPH + O2 -> calcitriol + NADP+ + H2O (highly specific for calcidiol, calcidiol is identical with 25-hydroxycholecalciferol; product: calcitriol is identical with 1,25-dihydroxycholecalciferol)
Cofactors: NADPH
Activators (+): succinate (supports 1alpha-hydroxylation as electron donor)
Inhibitors (-): antimycin A (inhibition occurs with succinate reaction support, no inhibition together with malate); dinitrophenol; diphenyl-p-phenylenediamine (no inhibition); Metyrapone
Localisation: mitochondrion
Source tissue: kidney

Vieth, R.; Fraser, D. Kinetic behavior of 25-hydroxyvitamin D-1-hydroxylase and -24-hydroxylase in rat kidney mitochondria (1979), J. Biol. Chem., 254, 12455-12460.
Organisms: Rattus norvegicus
Substrates and products: 25-hydroxycholecalciferol + NADPH + O2 -> calcitriol + NADP+ + H2O; calcidiol + NADPH + O2 -> calcitriol + NADP+ + H2O (highly specific for calcidiol, calcidiol is identical with 25-hydroxycholecalciferol; product: calcitriol is identical with 1,25-dihydroxycholecalciferol)
Cofactors: NADPH
KM: 0.89 mM for 25-hydroxycholecalciferol
Localisation: mitochondrion
Source tissue: kidney
Temperature optimum: 25 °C (assay at)

Ghazarian, J.G.; Yanda, D.M. Inhibition of 25-hydroxyvitamin D 1 alpha-hydroxylase by renal mitochondrial protein kinase-catalyzed phosphorylation (1985), Biochem. Biophys. Res. Commun., 132, 1095-1102.
Organisms: Gallus gallus
Natural substrates and products: 25-hydroxycholecalciferol + NADPH + O2 -> calcitriol + NADP+ + H2O
Substrates and products: calcidiol + NADPH + O2 -> calcitriol + NADP+ + H2O (highly specific for calcidiol, calcidiol is identical with 25-hydroxycholecalciferol; product: calcitriol is identical with 1,25-dihydroxycholecalciferol)
Cofactors: NADPH
Inhibitors (-): inhibition by renal mitochondrial protein kinase-catalyzed phosphorylation
Source tissue: kidney

Ghazarian, J.G.; Jefcoate, C.R.; Knutson, J.C.; Orme-Johnson, W.H.; DeLuca, H.F. Mitochondrial cytochrome P450. A component of chick kidney 25-hydrocholecalciferol-1alpha-hydroxylase (1974), J. Biol. Chem., 249, 3026-3033.
Organisms: Gallus gallus
Natural substrates and products: 25-hydroxycholecalciferol + NADPH + O2 -> calcitriol + NADP+ + H2O
Substrates and products: calcidiol + NADPH + O2 -> calcitriol + NADP+ + H2O (highly specific for calcidiol, calcidiol is identical with 25-hydroxycholecalciferol; product: calcitriol is identical with 1,25-dihydroxycholecalciferol)
Cofactors: NADPH
Inhibitors (-): Aminoglutethimide (enzyme of intact mitochondria); metapyrone; Metyrapone (enzyme of intact mitochondria)
Ki: 0.16 mM for metapyrone; 1.1 mM for Aminoglutethimide
Localisation: mitochondrion
Source tissue: kidney

Henry, H.L.; Norman, A.W. Studies on calciferol metabolism. IX. Renal 25-hydroxy-vitamin D3-1 hydroxylase. Involvement of cytochrome P-450 and other properties (1974), J. Biol. Chem., 249, 7529-7535.
Organisms: Gallus gallus
Natural substrates and products: 25-hydroxycholecalciferol + NADPH + O2 -> calcitriol + NADP+ + H2O
Substrates and products: calcidiol + NADPH + O2 -> calcitriol + NADP+ + H2O (highly specific for calcidiol, calcidiol is identical with 25-hydroxycholecalciferol; product: calcitriol is identical with 1,25-dihydroxycholecalciferol)
Cofactors: NADPH
Activators (+): CN- (activates with malate as electron donor); malate (supports 1alpha-hydroxylation as electron donor); succinate (supports 1alpha-hydroxylation as electron donor)
Inhibitors (-): antimycin A (higher inhibition rate with succinate as electron donor than with malate); Ca2+; dinitrophenol (higher inhibition rate with malate as electron donor than with succinate); Mn2+; no inhibition with Ba2+, acetate, sulfate; phosphate; Sr2+
Localisation: mitochondrion
Source tissue: kidney

Kulkoski, J.A.; Ghazarian, J.G. Purification and characterization of the ferredoxin component of 25-hydroxycholecalciferol 1 alpha-hydroxylase (1979), Biochem. J., 177, 673-678.
Organisms: Gallus gallus
Reaction and mechanism: calcidiol + 2 reduced adrenodoxin + 2 H+ + O2 = calcitriol + 2 oxidized adrenodoxin + H2O (ferredoxin, ferredoxin reductase and cytochrome P-450)
Natural substrates and products: 25-hydroxycholecalciferol + NADPH + O2 -> calcitriol + NADP+ + H2O
Substrates and products: calcidiol + NADPH + O2 -> calcitriol + NADP+ + H2O (highly specific for calcidiol, calcidiol is identical with 25-hydroxycholecalciferol; product: calcitriol is identical with 1,25-dihydroxycholecalciferol)
Cofactors: NADPH
Specific activity: 0.687 µmol/min/mg (ferredoxin activity, reduction of cytochrome c)
Localisation: mitochondrion
Source tissue: kidney
Molecular weight: 12500 Da (ferredoxin component, gel filtration); 53000 Da (MW of ferredoxin component, SDS-PAGE, gel filtration)
Purification: purification of ferredoxin component

Gray, R.W.; Ghazarian, J.G. Solubilization and reconstitution of kidney 25-hydroxyvitamin D3 1 alpha- and 24-hydroxylases from vitamin D-replete pigs (1989), Biochem. J., 259, 561-568.
Organisms: Sus scrofa
Reaction and mechanism: calcidiol + 2 reduced adrenodoxin + 2 H+ + O2 = calcitriol + 2 oxidized adrenodoxin + H2O (reconstituted with cytochrome P-450, adrenal ferredoxin, i.e. adrenodoxin, and adrenodoxin reductase)
Substrates and products: 25-hydroxycholecalciferol + NADPH + O2 -> calcitriol + NADP+ + H2O; calcidiol + NADPH + O2 -> calcitriol + NADP+ + H2O (highly specific for calcidiol, calcidiol is identical with 25-hydroxycholecalciferol; product: calcitriol is identical with 1,25-dihydroxycholecalciferol)
Cofactors: NADPH
KM: 0.00097 mM for 25-hydroxycholecalciferol (reconstituted system)
Specific activity: 0.0000072 µmol/min/mg (purified cytochrome P-450 component of 1alpha-hydroxylase, reconstituted system)
Localisation: mitochondrion
Source tissue: kidney
Molecular weight: ferredoxin, ferredoxin reductase and cytochrome P-450
Purification: purification of 1alpha-hydroxylating cytochrome P-450

Pedersen, J.I.; Ghazarian, J.G.; Orme-Johnson, N.R.; DeLuca, H.F. Isolation of chick renal mitochondrial ferredoxin active in the 25-hydroxyvitamin D3-1alpha-hydroxylase system (1976), J. Biol. Chem., 251, 3933-3941.
Organisms: Gallus gallus
Reaction and mechanism: calcidiol + 2 reduced adrenodoxin + 2 H+ + O2 = calcitriol + 2 oxidized adrenodoxin + H2O (kidney mitochondrial 25-hydroxyvitamin D3-1alpha-hydroxylation system consists of a renal ferredoxin reductase (flavoprotein), renal ferredoxin and cytochrome P-450); calcidiol + 2 reduced adrenodoxin + 2 H+ + O2 = calcitriol + 2 oxidized adrenodoxin + H2O (reconstituted with cytochrome P-450, adrenal ferredoxin, i.e. adrenodoxin, and adrenodoxin reductase); calcidiol + 2 reduced adrenodoxin + 2 H+ + O2 = calcitriol + 2 oxidized adrenodoxin + H2O (ferredoxin, ferredoxin reductase and cytochrome P-450)
Substrates and products: calcidiol + NADPH + O2 -> calcitriol + NADP+ + H2O (highly specific for calcidiol, calcidiol is identical with 25-hydroxycholecalciferol; product: calcitriol is identical with 1,25-dihydroxycholecalciferol)
Cofactors: NADPH
Specific activity: 0.602 µmol/min/mg (reduction of cytochrome P-450 at non-saturating level of enzyme components)
Localisation: mitochondrion
Source tissue: kidney
Molecular weight: kidney mitochondrial 25-hydroxyvitamin D3-1alpha-hydroxylation system consists of a renal ferredoxin reductase (flavoprotein), renal ferredoxin and cytochrome P-450; 12500 Da (ferredoxin component, gel filtration)
Purification: purification of ferredoxin component

Postlind, H. Separation of the cytochromes P-450 in pig kidney mitochondria catalyzing 1 alpha-, 24- and 26-hydroxylations of 25-hydroxyvitamin D3 (1990), Biochem. Biophys. Res. Commun., 168, 261-266.
Organisms: Sus scrofa
Reaction and mechanism: calcidiol + 2 reduced adrenodoxin + 2 H+ + O2 = calcitriol + 2 oxidized adrenodoxin + H2O (cytochrome P-450 type is specific for hydroxylation site of 25-hydroxyvitamin D3); calcidiol + 2 reduced adrenodoxin + 2 H+ + O2 = calcitriol + 2 oxidized adrenodoxin + H2O (ferredoxin, ferredoxin reductase and cytochrome P-450)
Substrates and products: calcidiol + NADPH + O2 -> calcitriol + NADP+ + H2O (highly specific for calcidiol, calcidiol is identical with 25-hydroxycholecalciferol; product: calcitriol is identical with 1,25-dihydroxycholecalciferol)
Cofactors: NADPH
Localisation: mitochondrion
Source tissue: kidney
Purification: purification of 1alpha-hydroxylating cytochrome P-450

Hiwatashi, A.; Nishii, Y.; Ichikawa, Y. Purification of cytochrome P-450D1 alpha (25-hydroxyvitamin D3-1 alpha-hydroxylase) of bovine kidney mitochondria (1982), Biochem. Biophys. Res. Commun., 105, 320-327.
Organisms: Bos taurus
Reaction and mechanism: calcidiol + 2 reduced adrenodoxin + 2 H+ + O2 = calcitriol + 2 oxidized adrenodoxin + H2O (enzyme can be reconstituted with the 3 components: cytochrome P-450D1alpha, NADPH-renodoxin reductase and renodoxin)
Substrates and products: calcidiol + NADPH + O2 -> calcitriol + NADP+ + H2O (highly specific for calcidiol, calcidiol is identical with 25-hydroxycholecalciferol; product: calcitriol is identical with 1,25-dihydroxycholecalciferol)
Cofactors: NADPH
Specific activity: 0.0000082 µmol/min/mg (purified cytochrome P-450 component of 1alpha-hydroxylase, reconstituted system)
Localisation: mitochondrion
Source tissue: kidney
Molecular weight: enzyme can be reconstituted with the 3 components: cytochrome P-450D1alpha, NADPH-renodoxin reductase and renodoxin; 49000 Da (cytochrome P-450D1alpha, SDS-PAGE)
Storage: -80°C, in the dark, stable for at least 3 months, cytochrome P-450D1alpha
Purification: purification of cytochrome P-450D1alpha

Hagenfeldt, Y.; Pedersen, J.I.; Björkhem, I. Properties of guinea-pig kidney 25-hydroxyvitamin D3 1 alpha-hydroxylase assayed by isotope dilution-mass spectrometry (1988), Biochem. J., 250, 521-526.
Organisms: Cavia porcellus
Reaction and mechanism: calcidiol + 2 reduced adrenodoxin + 2 H+ + O2 = calcitriol + 2 oxidized adrenodoxin + H2O (25-hydroxyvitamin D3 1alpha-hydroxylase is a cytochrome P-450-dependent mixed-function oxidase)
Natural substrates and products: 25-hydroxycholecalciferol + NADPH + O2 -> calcitriol + NADP+ + H2O (energy-dependent transhydrogenation is of importance)
Substrates and products: calcidiol + NADPH + O2 -> calcitriol + NADP+ + H2O (highly specific for calcidiol, calcidiol is identical with 25-hydroxycholecalciferol; product: calcitriol is identical with 1,25-dihydroxycholecalciferol)
Cofactors: NADPH
Metals and ions: Mg2+ (10 mM used in standard incubation); highest conversion with a hypo-osmolar buffer
Inhibitors (-): 1,25-Dihydroxycholecalciferol (calcitriol); antimycin A (no inhibition of hydroxylation); CO; cyanide; p-Trifluoromethoxyphenylhydrazone; rotenone (no inhibition of hydroxylation)
KM: 0.001 mM for 25-hydroxycholecalciferol
Localisation: mitochondrion
Source tissue: kidney
pH optimum: 7.4-8.4

Paulson, S.K.; Phelps, M.; DeLuca, H.F. Assay and properties of rat yolk sac 25-hydroxyvitamin D3 1 alpha-hydroxylase (1986), Biochemistry, 25, 6821-6826.
Organisms: Rattus norvegicus
Substrates and products: calcidiol + NADPH + O2 -> calcitriol + NADP+ + H2O (highly specific for calcidiol, calcidiol is identical with 25-hydroxycholecalciferol; product: calcitriol is identical with 1,25-dihydroxycholecalciferol)
Cofactors: NADPH
Inhibitors (-): CO (no inhibition); diphenyl-p-phenylenediamine; Metyrapone
Localisation: microsome
Source tissue: yolk sac

Lobaugh, B.; Almond, J.R.; Drezner, M.K. Measurement of 25-hydroxyvitamin D 1-alpha-hydroxylase activity in mammalian kidney (1986), Methods Enzymol., 123, 159-167.
Organisms: Mammalia
Reaction and mechanism: calcidiol + 2 reduced adrenodoxin + 2 H+ + O2 = calcitriol + 2 oxidized adrenodoxin + H2O (25-hydroxyvitamin D3 1alpha-hydroxylase is a cytochrome P-450-dependent mixed-function oxidase); calcidiol + 2 reduced adrenodoxin + 2 H+ + O2 = calcitriol + 2 oxidized adrenodoxin + H2O (ferredoxin, ferredoxin reductase and cytochrome P-450)
Substrates and products: calcidiol + NADPH + O2 -> calcitriol + NADP+ + H2O (highly specific for calcidiol, calcidiol is identical with 25-hydroxycholecalciferol; product: calcitriol is identical with 1,25-dihydroxycholecalciferol)
Cofactors: NADPH
Metals and ions: almost any other Krebs cycle substrate supports 1-alpha-hydroxylation
Activators (+): malate (supports 1alpha-hydroxylation as electron donor); succinate (supports 1alpha-hydroxylation as electron donor)
Inhibitors (-): antimycin A; CN-; CO; cyanide; dinitrophenol; Glutethimide; Metyrapone; Natural inhibitors (vitamin D binding protein); rotenone
Source tissue: kidney
Molecular weight: ferredoxin, ferredoxin reductase and cytochrome P-450

Delvin, E.E.; Arabian, A. Kinetics and regulation of 25-hydroxycholecalciferol 1 alpha-hydroxylase from cells isolated from human term decidua (1987), Eur. J. Biochem., 163, 659-662.
Organisms: Homo sapiens
Substrates and products: 25-hydroxycholecalciferol + NADPH + O2 -> calcitriol + NADP+ + H2O; calcidiol + NADPH + O2 -> calcitriol + NADP+ + H2O (highly specific for calcidiol, calcidiol is identical with 25-hydroxycholecalciferol; product: calcitriol is identical with 1,25-dihydroxycholecalciferol)
Cofactors: NADPH
Inhibitors (-): 1,25-Dihydroxycholecalciferol (calcitriol); phosphate (no inhibition)
KM: 0.000088 mM for 25-hydroxycholecalciferol
Source tissue: decidua

Burgos-Trinidad, M.; Ismail, R.; Ettinger, R.A.; Prahl, J.M.; DeLuca, H.F. Immunopurified 25-hydroxyvitamin D 1a-hydroxylase and 1,25-dihydroxyvitamin D 24-hydroxylase are closely related but distinct enzymes (1992), J. Biol. Chem., 267, 3498-3505.
Organisms: Gallus gallus
Reaction and mechanism: calcidiol + 2 reduced adrenodoxin + 2 H+ + O2 = calcitriol + 2 oxidized adrenodoxin + H2O (amino acid composition and terminal sequence determination)
Substrates and products: calcidiol + NADPH + O2 -> calcitriol + NADP+ + H2O (highly specific for calcidiol, calcidiol is identical with 25-hydroxycholecalciferol; product: calcitriol is identical with 1,25-dihydroxycholecalciferol)
Localisation: mitochondrion
Source tissue: kidney
Purification: partially

Grieff, M.; Dusso, A.; Mori, T.; Nishii, Y.; Slatopolsky, E.; Brown, A.J. 22-Oxacalcitriol suppresses 25-hydroxycholecalciferol-1a-hydroxylase in rat kidney (1992), Biochem. Biophys. Res. Commun., 185, 191-196.
Organisms: Rattus norvegicus
Natural substrates and products: 25-hydroxycholecalciferol + NADPH + O2 -> calcitriol + NADP+ + H2O (central role in calcium regulation)
Substrates and products: calcidiol + NADPH + O2 -> calcitriol + NADP+ + H2O (highly specific for calcidiol, calcidiol is identical with 25-hydroxycholecalciferol; product: calcitriol is identical with 1,25-dihydroxycholecalciferol)
Inhibitors (-): 22-oxacalcitriol (vitamin D3 analogue, inhibits in vitro and in vivo)
Localisation: mitochondrion
Source tissue: kidney (renal cortex)

Daniel, D.; Middleton, R.; Henry, H.L.; Okamura, W.H. Inhibitors of 25-hydroxyvitamin D3 1a-hydroxylase: A-ring oxa analogs of 25-hydroxyvitamin D3 (1996), J. Org. Chem., 61, 5617-5625.
Organisms: Gallus gallus
Reaction and mechanism: calcidiol + 2 reduced adrenodoxin + 2 H+ + O2 = calcitriol + 2 oxidized adrenodoxin + H2O (25-hydroxyvitamin D3 1alpha-hydroxylase is a cytochrome P-450-dependent mixed-function oxidase)
Substrates and products: calcidiol + NADPH + O2 -> calcitriol + NADP+ + H2O (highly specific for calcidiol, calcidiol is identical with 25-hydroxycholecalciferol; product: calcitriol is identical with 1,25-dihydroxycholecalciferol)
Activators (+): malate
Inhibitors (-): 25-hydroxy-3-deoxy-2-oxavitamin D3 (vitamin D3 analogue, competitive inhibition); 3-deoxy-2-oxa-9(11)-didehydro-25-hydroxyvitamin D3 (vitamin D3 analogue, competitive inhibition); A-homo-3-deoxy-2-oxa-25-hydroxyvitamin D3 (vitamin D3 analogue, competitive inhibition); overview, inhibitory potency of several vitamin D3 analogues
Localisation: mitochondrion
Source tissue: kidney
Temperature optimum: 37 °C (assay at)

Nakamura, Y.; Eto, T.A.; Taniguchi, T.; Miyamoto, K.; Nagatomo, J.; Shiotsuki, H.; Sueta, H.; Higashi, S.; Okuda, K.I.; Setoguchi, T. Purification and characterization of 25-hydroxyvitamin D3 1alpha-hydroxylase from rat kidney mitochondria (1997), FEBS Lett., 419, 45-48.
Organisms: Rattus norvegicus
Reaction and mechanism: calcidiol + 2 reduced adrenodoxin + 2 H+ + O2 = calcitriol + 2 oxidized adrenodoxin + H2O (reconstituted with cytochrome P-450, adrenal ferredoxin, i.e. adrenodoxin, and adrenodoxin reductase)
Substrates and products: 25-hydroxycholecalciferol + NADPH + O2 -> calcitriol + NADP+ + H2O; calcidiol + NADPH + O2 -> calcitriol + NADP+ + H2O (highly specific for calcidiol, calcidiol is identical with 25-hydroxycholecalciferol; product: calcitriol is identical with 1,25-dihydroxycholecalciferol)
Cofactors: NADPH
kcat: 0.0733 s-1 for 25-hydroxycholecalciferol
Specific activity: 0.0048 µmol/min/mg (purified enzyme)
Localisation: mitochondrion
Source tissue: kidney
Molecular weight: 55000 Da (gel filtration)
Storage: -30°C, stable without significant loss of activity for at least 6 months; 0-4°C, rapid loss of activity

Takeyama, K.i.; Kitanaka, S.; Sato, T.; Kobori, M.; Yanagisawa, J.; Kato, S. 25-Hydroxyvitamin D3 1alpha-hydroxylase and vitamin D synthesis (1997), Science, 277, 1827-1830.
Organisms: Mus musculus
Protein: Cyp27b1 (O35084)
Reaction and mechanism: calcidiol + 2 reduced adrenodoxin + 2 H+ + O2 = calcitriol + 2 oxidized adrenodoxin + H2O (25-hydroxyvitamin D3 1alpha-hydroxylase is a cytochrome P-450-dependent mixed-function oxidase); calcidiol + 2 reduced adrenodoxin + 2 H+ + O2 = calcitriol + 2 oxidized adrenodoxin + H2O (amino acid sequence determination); calcidiol + 2 reduced adrenodoxin + 2 H+ + O2 = calcitriol + 2 oxidized adrenodoxin + H2O (reconstituted with cytochrome P-450, adrenal ferredoxin, i.e. adrenodoxin, and adrenodoxin reductase)
Substrates and products: calcidiol + NADPH + O2 -> calcitriol + NADP+ + H2O (highly specific for calcidiol, calcidiol is identical with 25-hydroxycholecalciferol; product: calcitriol is identical with 1,25-dihydroxycholecalciferol)
Cofactors: NADPH
Inhibitors (-): 1,25-Dihydroxycholecalciferol (calcitriol; in vivo only inhibitory in vitamin D receptor containing cells, therefore: negative feedback inhibition is mediated by the enzyme through liganded vitamin D receptor)
Source tissue: kidney
Variants: construction and expression in COS cell line of a chimeric fusion protein: vitaminD receptor ligand-binding domain with the yeast GAL4 DNA-binding domain, also expression of lacZ containing reporter plasmid
Molecular weight: 55000 Da (SDS-PAGE after in vitro-translation)
Cloning: expression in COS cells, reconstituted with recombinant cytochrome P-450, recombinant adrenodoxin, and recombinant adrenodoxin reductase

Sawada, N.; Sakaki, T.; Kitanaka, S.; Takeyama, K.i.; Kato, S.; Inouye, K. Enzymatic properties of human 25-hydroxyvitamin D3 1alpha-hydroxylase: coexpression with adrenodoxin and NADPH-adrenodoxin reductase in Escherichia coli (1999), Eur. J. Biochem., 265, 950-956.
Organisms: Homo sapiens
Reaction and mechanism: calcidiol + 2 reduced adrenodoxin + 2 H+ + O2 = calcitriol + 2 oxidized adrenodoxin + H2O (reconstituted with cytochrome P-450, adrenal ferredoxin, i.e. adrenodoxin, and adrenodoxin reductase)
Natural substrates and products: 25-hydroxycholecalciferol + NADPH + O2 -> calcitriol + NADP+ + H2O
Substrates and products: (24R),25-dihydroxycholecalciferol + NADPH + O2 -> 1alpha,24,25-trihydroxycholecalciferol + NADP+ + H2O (higher activity than with 25-hydroxycholecalciferol); (24R),25-dihydroxycholecalciferol + NADPH + O2 -> 1alpha,24,25-trihydroxycholecalciferol + NADP+ + H2O (reconstituted system); 24-oxo-25-hydroxycholecalciferol + NADPH + O2 -> ? (low activity, reconstituted system); calcidiol + NADPH + O2 -> calcitriol + NADP+ + H2O (highly specific for calcidiol, calcidiol is identical with 25-hydroxycholecalciferol; product: calcitriol is identical with 1,25-dihydroxycholecalciferol); not active with (23S),25-dihydroxycholecalciferol and 24-oxo-23,25-dihydroxycholecalciferol
Cofactors: NADPH
KM: 0.0011 mM for (24R),25-dihydroxycholecalciferol (reconstituted system); 0.0027 mM for 25-hydroxycholecalciferol (reconstituted system)
Specific activity: 0.00000042 µmol/min/mg (substrate 24-oxo-25-hydroxycholecalciferol, recombinant reconstituted system); 0.00000058 µmol/min/mg (substrate 25-hydroxycholecalciferol, recombinant reconstituted system)
Variants: G125E (native mutant, no enzyme activity but normal expression level); P382S (native mutant, no enzyme activity but normal expression level); R107H (native mutant, no enzyme activity but normal expression level); R335P (native mutant, no enzyme activity but normal expression level)
Cloning: expression in Escherichia coli JM109, coexpression of adrenodoxin and NADPH-adrenodoxin reductase for reconstitution of the system

Sakaki, T.; Sawada, N.; Takeyama, K.i.; Kato, S.; Inouye, K. Enzymic properties of mouse 25-hydroxyvitamin D3 1alpha-hydroxylase expressed in Escherichia coli (1999), Eur. J. Biochem., 259, 731-738.
Organisms: Mus musculus
Reaction and mechanism: calcidiol + 2 reduced adrenodoxin + 2 H+ + O2 = calcitriol + 2 oxidized adrenodoxin + H2O (cytochrome P-450 enzyme); calcidiol + 2 reduced adrenodoxin + 2 H+ + O2 = calcitriol + 2 oxidized adrenodoxin + H2O (reconstituted with cytochrome P-450, adrenal ferredoxin, i.e. adrenodoxin, and adrenodoxin reductase)
Natural substrates and products: 25-hydroxycholecalciferol + NADPH + O2 -> calcitriol + NADP+ + H2O (recombinant in E. coli)
Substrates and products: (24R),25-dihydroxycholecalciferol + NADPH + O2 -> 1alpha,24,25-trihydroxycholecalciferol + NADP+ + H2O (recombinant enzyme); (24R),25-dihydroxycholecalciferol + NADPH + O2 -> 1alpha,24,25-trihydroxycholecalciferol + NADP+ + H2O (higher activity than with 25-hydroxycholecalciferol); 23,25-dihydroxycholecalciferol + NADPH + O2 -> ? (low activity); 23,25-dihydroxycholecalciferol + NADPH + O2 -> ? (recombinant enzyme); 24,25-dihydroxycholecalciferol + reduced adrenodoxin + O2 <=> 1alpha,24,25-trihydroxycholecalciferol + oxidized adrenodoxin + H2O; 24-oxo-23,25-dihydroxycholecalciferol + NADPH + O2 -> ? (low activity); 24-oxo-23,25-dihydroxycholecalciferol + NADPH + O2 -> ? (recombinant enzyme); 24-oxo-25-hydroxycholecalciferol + NADPH + O2 -> ? (recombinant enzyme); calcidiol + NADPH + O2 -> calcitriol + NADP+ + H2O (recombinant enzyme; product: calcitriol is identical with 1,25-dihydroxycholecalciferol); calcidiol + NADPH + O2 -> calcitriol + NADP+ + H2O (highly specific for calcidiol, calcidiol is identical with 25-hydroxycholecalciferol; product: calcitriol is identical with 1,25-dihydroxycholecalciferol); the 25-hydroxy group is essential for 1alpha-hydroxylating activity, the 24-hydroxy group enhances the activity, the 23-hydroxy group strongly reduces activity; no activity with 24,25,26,27-tetranor-23-hydroxyvitamin D3 and vitamin D3
Cofactors: NADPH
Inhibitors (-): CO; ketoconazole; Metyrapone; vitamin D3
KM: 0.0013 mM for 24,25-dihydroxycholecalciferol; 0.0027 mM for 25-hydroxycholecalciferol
Specific activity: 0.0000002 µmol/min/mg (substrate 23,25-dihydroxycholecalciferol); 0.0000011 µmol/min/mg (substrate 24-oxo-25-hydroxycholecalciferol); 0.0000015 µmol/min/mg; 0.0000043 µmol/min/mg (substrate 24,25-dihydroxycholecalciferol)
Source tissue: kidney
pH optimum: 7.4 (assay at)
Temperature optimum: 37 °C (assay at)
Cloning: expression in Escherichia coli
Names used: CYB27B1

Yoshida, T.; Yoshida, N.; Nakamura, A.; Monkawa, T.; Hayashi, M.; Saruta, T. Cloning of porcine 25-hydroxyvitamin D3 1alpha-hydroxylase and its regulation by cAMP in LLC-PK1 cells (1999), J. Am. Soc. Nephrol., 10, 963-970.
Organisms: Sus scrofa
Protein: Q9XS57
Reaction and mechanism: calcidiol + 2 reduced adrenodoxin + 2 H+ + O2 = calcitriol + 2 oxidized adrenodoxin + H2O (cytochrome P-450 enzyme)
Substrates and products: calcidiol + NADPH + O2 -> calcitriol + NADP+ + H2O (highly specific for calcidiol, calcidiol is identical with 25-hydroxycholecalciferol; product: calcitriol is identical with 1,25-dihydroxycholecalciferol)
Activators (+): 8-bromo-cAMP (enhances mRNA expression level); forskolin (enhances mRNA expression level)
Localisation: mitochondrion
Source tissue: kidney (proximal tubular cells)
Cloning: expression in LLC-PK1-cells
Names used: CYB27B1

Hagenfeldt, Y.; Berlin, T. The human renal 25-hydroxyvitamin D3-1a-hydroxylase: properties studied by isotope-dilution mass spectrometry (1992), Eur. J. Clin. Invest., 22, 223-228.
Organisms: Homo sapiens
Natural substrates and products: 25-hydroxycholecalciferol + NADPH + O2 -> calcitriol + NADP+ + H2O (enzyme activity is correlated with phosphate content in serum)
Substrates and products: calcidiol + NADPH + O2 -> calcitriol + NADP+ + H2O (highly specific for calcidiol, calcidiol is identical with 25-hydroxycholecalciferol; product: calcitriol is identical with 1,25-dihydroxycholecalciferol)
KM: 0.014 mM for 25-hydroxycholecalciferol
Specific activity: higher activity in male kidney compared to female kidney; 0.0000001 µmol/min/mg (female human kidney); 0.0000002 µmol/min/mg (male human kidney)
Localisation: mitochondrion
Source tissue: kidney (renal cortex); kidney (tumour tissue)